Androgen biosynthesis 1 (Mouse)
Organism: Mus musculus
Type: Gene Ontology causal activity model
Gene products: Cyp17a1, Hsd17b1, Hsd17b12, Hsd17b3, Hsd3b1, Srd5a1, Srd5a2

Steps, upstream to downstream:
1. transport
   pregnenolone => pregnenolone
   ends in: endoplasmic reticulum membrane
   starts from: mitochondrial matrix
   is causally upstream of step 2 (Cyp17a1 steroid 17-alpha-monooxygenase activity)
2. steroid 17-alpha-monooxygenase activity, enabled by Cyp17a1 [PMID 15169901]
   hydron + dioxygen + pregnenolone + NADPH(4-) => water + 17alpha-hydroxypregnenolone + NADP(3-)
   occurs in: endoplasmic reticulum membrane [PMID 26819663]
   part of: androgen biosynthetic process [PMID 15169901, PMID 15890676]
3. steroid 17-alpha-monooxygenase activity, enabled by Cyp17a1 [PMID 15169901]
   hydron + dioxygen + 17alpha-hydroxypregnenolone + NADPH(4-) => acetaldehyde + water + dehydroepiandrosterone + NADP(3-)
   occurs in: endoplasmic reticulum membrane [PMID 26819663]
   part of: androgen biosynthetic process [PMID 15169901]
4. steroid Delta-isomerase activity, enabled by Hsd3b1 [PMID 1924345]
   dehydroepiandrosterone + NAD(1-) => hydron + androst-4-ene-3,17-dione + NADH(2-)
   occurs in: endoplasmic reticulum membrane
   part of: androgen biosynthetic process [PMID 1924345]
5. testosterone dehydrogenase (NADP+) activity, enabled by Hsd17b1 [PMID 8612620]
   androst-4-ene-3,17-dione + hydron + NADPH(4-) => testosterone + NADP(3-)
   occurs in: cytosol [PMID 36830409]
   part of: androgen biosynthetic process
   provides input for step 9 (Srd5a1 3-oxo-5-alpha-steroid 4-dehydrogenase activity)
6. testosterone dehydrogenase (NADP+) activity, enabled by Hsd17b12 [PMID 25961203]
   androst-4-ene-3,17-dione + NADPH(4-) + hydron => testosterone + NADP(3-)
   occurs in: endoplasmic reticulum membrane [PMID 12482854]
   part of: androgen biosynthetic process [PMID 25961203]
   provides input for step 9 (Srd5a1 3-oxo-5-alpha-steroid 4-dehydrogenase activity)
7. testosterone dehydrogenase (NADP+) activity, enabled by Hsd17b3 [PMID 32557858]
   hydron + androst-4-ene-3,17-dione + NADPH(4-) => testosterone + NADP(3-)
   occurs in: endoplasmic reticulum membrane [PMID 23183177]
   part of: androgen biosynthetic process [PMID 32557858]
   provides input for step 9 (Srd5a1 3-oxo-5-alpha-steroid 4-dehydrogenase activity)
8. 3-oxo-5-alpha-steroid 4-dehydrogenase activity, enabled by Srd5a2 [PMID 35613877]
   hydron + testosterone + NADPH(4-) => 17beta-hydroxy-5alpha-androstan-3-one + NADP(3-)
   occurs in: endoplasmic reticulum membrane [PMID 29082129]
   part of: androgen biosynthetic process [PMID 35613877]
9. 3-oxo-5-alpha-steroid 4-dehydrogenase activity, enabled by Srd5a1 [PMID 21731732]
   hydron + testosterone + NADPH(4-) => 17beta-hydroxy-5alpha-androstan-3-one + NADP(3-)
   occurs in: endoplasmic reticulum membrane [PMID 29082129]
   part of: androgen biosynthetic process [PMID 21731732]